Protein: SNCAIP (synuclein alpha interacting protein)
Species: Homo sapiens
Database: PhosphoSitePlus regulatory sites
Protein type: Vesicle
UniProt: Q9Y6H5

Modified sites with a known effect (3):
- S211 phosphorylation: MAPFCVLsPVKSPHL | function: molecular association, regulation | protein binding: PIN1 (induced) | PMID 16365047
- S215 phosphorylation: CVLSPVKsPHLRKAS | function: molecular association, regulation | protein binding: PIN1 (induced) | PMID 16365047
- S556 phosphorylation: AQKSEGKsLPSSPSS | domain SNCAIP_SNCA_bd | function: protein stabilization; molecular association, regulation; protein processing | protein binding: 14-3-3 beta (induced) | note: 14-3-3 enhances phosphorylation of SNCIAP by GSK3B. Inhibition of GSK3B  increases formation of SNCIAP cytoplasmic inclusion bodies. | PMID 16174773
